Type: protein
Organism: Homo sapiens

Curated causal relations that act on it:
1. MAPK1 (Mitogen-activated protein kinase 1) acts, with unknown effect, on [this protein] by phosphorylation at Ser516 (VSPTTPTsPTEGEAS).
  Evidence (PMID 22028470; Mus musculus, NIH-3T3 cell): We have optimized a chemical genetic system using analog-sensitive ERK2, a form of ERK2 engineered to use an analog of adenosine 5'-triphosphate (ATP), to tag and isolate ERK2 substrates in vitro. This approach identified 80 proteins phosphorylated by ERK2, 13 of which are known ERK2 substrates. With this improved methodology, we detected 98 sites directly phosphorylated by ERK2 on 80 proteins from NIH 3T3-L1 fibroblasts. Thirteen of these proteins are known substrates and the rest represent previously unknown kinase/substrate interactions. (table1)

Regulated entity: DYNC1LI1
Identifier: Q9Y6G9
Protein name: Cytoplasmic dynein 1 light intermediate chain 1